FAD synthetase
KEGG ortholog K22949
Symbol: RIBF
EC: 2.7.7.2

## Reactions catalysed
- ATP + FMN <=> Diphosphate + FAD (R00161)

## Pathways
- Riboflavin metabolism (map00740)
- Metabolic pathways (map01100)
- Biosynthesis of secondary metabolites (map01110)
- Biosynthesis of cofactors (map01240)

## Modules
- Riboflavin biosynthesis, plants and bacteria, GTP => riboflavin/FMN/FAD (M00125)

## Functional classification
- Enzymes > 2. Transferases > 2.7  Transferring phosphorus-containing groups > 2.7.7  Nucleotidyltransferases > 2.7.7.2  FAD synthase

## Genes in model organisms
- Arabidopsis thaliana (thale cress): AT5G08340, AT5G23330
- Oryza sativa japonica (Japanese rice): OsJ_12987

## Cross-references
- GO: 0003919

## References
- Sandoval FJ et al. Flavin nucleotide metabolism in plants: monofunctional enzymes synthesize fad in plastids. J Biol Chem 283:30890-900 (2008) doi:10.1074/jbc.M803416200
